NOX4: pathway-derived functional interactions
Reactome functional interaction network. Organism: Homo sapiens.

NOX4 acts on [activation] PTPN1.
NOX4 is functionally linked, without direction, to [same complex] CYBA, CYBB.
NOX4 is functionally linked, without direction, to [same reaction] INS, INSR.